Organisms with evidence: Homo sapiens, Pseudomonas putida, Pseudomonas Sp. K172, Pseudomonas sp. KB 740, Rhodopseudomonas palustris, Saccharomyces cerevisiae, Syntrophus aciditrophicus, Syntrophus buswellii, Syntrophus gentianae, Thauera aromatica
Source: MetaCyc

Steps:
1. glutaryl-CoA + an oxidized electron-transfer flavoprotein + H+ <=> (E)-glutaconyl-CoA + a reduced electron-transfer flavoprotein
   enzyme: glutaryl-CoA dehydrogenase, encoded by gcdH
   enzyme: glutaryl-CoA dehydrogenase [Pseudomonas putida], encoded by gcdH (Q88RH2); located in cytosol
2. (E)-glutaconyl-CoA + H+ => CO2 + crotonyl-CoA (EC 4.1.1.70)
   enzyme: glutaryl-CoA dehydrogenase, encoded by gcdH
   enzyme: glutaryl-CoA dehydrogenase [Pseudomonas putida], encoded by gcdH (Q88RH2); located in cytosol
3. H2O + crotonyl-CoA <=> (S)-3-hydroxybutanoyl-CoA (EC 4.2.1.150)
   enzyme: (S)-3-hydroxybutanoyl-CoA hydro-lyase (crotonoyl-CoA-forming), gene not recorded (protein enoyl-CoA hydratase subunit)
   enzyme: crotonase [Clostridium kluyveri], encoded by crt1 (A5N5C7)
   enzyme: crotonyl-CoA hydratase [Metallosphaera sedula], encoded by Msed_0399 (A4YDS4)
   enzyme: (S)-3-hydroxybutanoyl-CoA hydratase, gene not recorded (protein enoyl-CoA hydratase)
   enzyme: 3-hydroxybutyryl-CoA dehydratase [Clostridium acetobutylicum], encoded by crt (CA_C2712); inhibited by crotonyl-CoA
   enzyme: (S)-3-hydroxybutanoyl-CoA dehydrogenase [Pseudomonas putida], encoded by ech
4. (S)-3-hydroxybutanoyl-CoA + NAD+ <=> acetoacetyl-CoA + NADH + H+ (EC 1.1.1.35)
   enzyme: (S)-3-hydroxybutanoyl-CoA dehydrogeanse [Methylibium petroleiphilum PM1], encoded by mdpX (A2SP28)
   enzyme: (S)-3-hydroxybutyryl-CoA dehydrogenase [Metallosphaera sedula], encoded by Msed_0399 (A4YDS4)
   enzyme: hydroxybutyryl-coA dehydrogenase [Clostridium acetobutylicum], encoded by hbd (CA_C2708)
   enzyme: (S)-3-hydroxybutyryl-CoA dehydrogenase [Clostridium beijerinckii], encoded by hbd (Q8RMI3)
5. acetoacetyl-CoA + coenzyme A <=> 2 acetyl-CoA (EC 2.3.1.16, 2.3.1.9)
   enzyme: acetyl-CoA C-acetyltransferase [Pseudomonas simiae], encoded by PS417_10515 (A0A1N7U0F8)
   enzyme: acetyl-CoA acetyltransferase [Homo sapiens], encoded by ACAT1 (P24752); activated by Na+ (allosteric), K+ (allosteric)
   enzyme: acetyl-CoA C-acetyltransferase [Enterococcus faecalis], encoded by mvaE (Q9FD70); inhibited by coenzyme A (competitive)
   enzyme: acetyl-CoA acetyltransferase [Clostridium kluyveri], encoded by thlA1 (A5N3I5); cofactors: L-selenomethionine
   enzyme: acetyl-CoA C-acetyltransferase, gene not recorded (protein acetyl-CoA C-acetyltransferase monomer)
   enzyme: acetyl-CoA acetyltransferase [Cupriavidus necator], encoded by phbA (H16_A1438)
   enzyme: acetyl-CoA C-acetyltransferase [Cupriavidus necator], encoded by bktB (H16_A1445)
   enzyme: acetoacetyl-CoA β-ketothiolase [Metallosphaera sedula], encoded by Msed_0656 (A4YEH9)
   enzyme: acetoacetyl-CoA thiolase, gene not recorded
   enzyme: acetyl-CoA acetyltransferase [Escherichia coli], encoded by atoB (b2224); inhibited by acetoacetyl-CoA; located in cytosol
   enzyme: acetyl-CoA acetyltransferase [Cereibacter sphaeroides], encoded by phaA (Q3IZW1)
   enzyme: acetyl-CoA acetyltransferase [Homo sapiens], encoded by ACAT2 (Q9BWD1)
   enzyme: acetyl-CoA acetyltransferase [Clostridium acetobutylicum], encoded by thl (CA_C2873); inhibited by iodoacetamide, 5,5'-dithio-bis-2-nitrobenzoate, coenzyme A (competitive), ATP, butanoyl-CoA; located in cytosol
   enzyme: acetyl-CoA C-acetyltransferase [Methylibium petroleiphilum PM1], encoded by Mpe_A3367 (A2SL81)
   enzyme: acetyl-CoA acetyltransferase [Saccharomyces cerevisiae], encoded by ERG10 (YPL028W); located in cytoplasm
   enzyme: acetyl-CoA acetyltransferase [Arabidopsis thaliana], encoded by AACT2, AACT1
   enzyme: acetyl-CoA acetyltransferase [Methanothermococcus thermolithotrophicus], encoded by mvaE (A0A384E138)

Genes (22): gcdH, crt1, Msed_0399, crt, ech, mdpX, hbd, PS417_10515, ACAT1, mvaE, thlA1, phbA, bktB, Msed_0656, atoB, phaA, ACAT2, thl, Mpe_A3367, ERG10, AACT2, AACT1

Pathway name: glutaryl-CoA degradation

Identifier: PWY-5177
Pathway class: Carboxylic Acid Degradation
Part of: toluene degradation VI (anaerobic); crotonate fermentation (to acetate and cyclohexane carboxylate); benzoate fermentation (to acetate and cyclohexane carboxylate)
Expected taxonomic range: Metazoa; Fungi; Bacteria
References: PMID 8436125, 11705404

Summary:
Glutaryl-CoA is a common intermediate in the degradation of many different compounds, such as benzoate and benzoyl-CoA, L-lysine, L-tryptophan and many more. In this pathway glutaryl-CoA is degraded by β-oxidation to 2 molecules of acetyl-CoA and one molecule of CO2.

This pathway can operate under both anaerobic [PMID 8436125] and aerobic conditions [PMID 11705404], although the enzymes catalyzing it may be specialized for either aerobic or anaerobic operation.
